Ligand: AZ137
Type: synthetic organic

Targets:
1. homeodomain interacting protein kinase 4 [HIPK4] (inhibitor, inhibition, selective; pEC50 7.1; human)
2. homeodomain interacting protein kinase 4 [HIPK4] (inhibitor, inhibition, selective; pIC50 8.0; human)